TREML2 (Homo sapiens): relations recorded in Comparative Toxicogenomics Database

TREML2 is affected by FREE Fe [PMID 20368581]; Iron [PMID 20368581]; S-(1,2-dichlorovinyl)-L-cysteine [PMID 35811015]; all-trans-retinoic acid [PMID 33167477]; benzo[a]pyrene [PMID 27901495]; beta-naphthoflavone [PMID 32858204]; cisplatin [PMID 27594783]; ethylparaben [PMID 37690743]; lipopolysaccharide [PMID 35811015]; perfluorooctanoic acid [PMID 36326898]; propanal [PMID 26079696]; sulforaphane [PMID 26833863].